LncRNAs regulate EMT signaling pathways
Insights into Biological Role of LncRNAs in Epithelial-Mesenchymal Transition. Jun-Ting Cheng, et al. Cells. 2019 Oct;8(10):1178. PMC6829226, F4

LncRNAs regulate EMT signaling pathways. When the canonical Wnt pathway is activated, β-catenin is released from the GSK3β-AXIN-APC complex. Then, β-catenin translocates to the nucleus and drives EMT. Thus, lncRNAs regulate this pathway by targeting β-catenin, resulting in EMT induction (red) or inhibition (blue). Additionally, lncRNAs can modulate non-canonical Wnt signaling to suppress EMT by repressing WNT5A (e.g., tsRMST). The Notch pathway controls cell fate decisions, differentiation, and proliferation. LncRNAs can inhibit EMT by regulating Notch1 signaling (e.g., NBR2). In TGF-β pathway, TGF-β-induced SMAD (Sekelsky mothers against dpp) complexes transcriptionally activate EMT TFs. Once they are activated, EMT TFs can increase the expression of TGF-β ligands and drive a positive feedback loop, thereby helping cells to maintain an EMT state. Thus, lncRNAs can regulate EMT through SMAD2 (e.g., AK000053 and LINC01133), SMAD3 (e.g., ELIT-1 and EPR), and the SMAD2/3 complex (e.g., UCA1), and TGFBR1 (e.g., AK002107). Alternate pathways involve collaboration between TGF-β and proteins such as ERK, PI3K-AKT, and NF-κB (P65), which are also regulated by lncRNAs (e.g., AC026904.1, GAEA, AC132217.4, and CYTOR). STAT3 in the STAT pathway is a key TF that determines the EMT state and tumor aggression. LncRNAs can impact EMT via STAT3 activation (red) or inactivation (blue).

Possible Homo sapiens genes, matched automatically to the figure's text: APC, GSK3B, SMAD2, LINC01133, SLCO4A1-AS1, UCA1, LUCAT1, HOTAIR, LINC00518, NBR2, MALAT1, ANCR, CTNNB1, SMAD4, CYTOR, SMAD3, SNAI1, SNAI2, ZEB2, ZEB1
Possible Mus musculus genes, matched automatically to the figure's text: Apc, Gsk3b, Smad2, Stat3, Hotair, Notch1, Malat1, Ctnnb1, Smad4, Smad3, Snai1, Snai2, Zeb2, Zeb1, Wnt5a
